Pathway figure: Stealth strategies of Brucella
Paper: Establishment of Chronic Infection: Brucella's Stealth Strategy. Waqas Ahmed, et al. Front Cell Infect Microbiol. 2016;6:30. PMC4791395, F3
Possible Homo sapiens genes, matched automatically to the figure's text: CD4, ELL, TLR2, TLR4
Possible Mus musculus genes, matched automatically to the figure's text: Cd4, Ell, El1, Tlr2

Caption: Overview of stealth strategies of Brucella. TLR signaling pathway is involved in the recognition of Brucella which mediates the secretion of TNF-α and IL-12 by DCs and Møs during the initial stages of infection that favor intracellular survival and replication. Brucella produces Btp1/TcpB protein that inhibits TLR2/4 signaling pathway while flagellin inhibits TLR5. Brucella LPS O-antigen binds with C3 preventing activation of complement cascade. Brucella inhibits activation of NK cells and neutrophil degranulation to interfere with innate immune response of host. Btp1/TcpB produced by this bacteria inhibit dendritic cells maturation, and Brucella LPS inhibits of antigen presentation, coupled together ultimately interfere with innate and adaptive immunity of host facilitating chronic infection. Brucella lipoprotein increases apoptosis of T cells which is dependent upon TNF-α secretion that directly inhibits the T cell response. Furthermore, Brucella inhibits macrophage apoptosis and autophagolysosomal fusion which are among the key stealth strategies of this pathogen. The final consequence of interfering with these mechanism results in the clinical manifestations of human brucellosis and in the natural hosts.
